Resveratrol as an Adjunctive Therapy for Excessive Oxidative Stress in Aging COVID-19 Patients
Resveratrol as an Adjunctive Therapy for Excessive Oxidative Stress in Aging COVID-19 Patients. Min-Tser Liao, et al. Antioxidants (Basel). 2021 Sep;10(9):1440. PMC8471532, F6

Crosstalk between NF-κB and Nrf2 signaling in COVID-19 []. In uninfected cells, the NF-κB subunit is limited to the cytoplasm because of the inhibitory effect of the κB inhibitor family (IκB). (a) SARS-CoV-2 infection can increase oxidative stress and cause IKβ kinase activation, which causes phosphorylation of IkB-α (an NF-κB inhibitor), leading to proteasomal degradation of IkB-α and subsequent release of NF-κB. (b) In infected cells, NF-κB containing p65 (a NF-kB subunit; KEAP1 inhibitor) is transferred to the nucleus and acts on the DNA response elements. (c) This leads to the transcription of numerous pro-inflammatory cytokines. (d) The activated NF-κB signaling cascade produces excessive pro-inflammatory cytokines and exacerbates the oxidative state. (e) In contrast, oxidative stress elicits Nrf2 signaling, leading to the separation of Nrf2 from its inhibitor Keap1. (f) Nrf2 then moves to the nucleus and binds to the Maf protein and the antioxidant response element (ARE). (g) Activated ARE transcripts include antioxidant genes and phase II enzymes such as NADPH, GSH, SOD, catalase, heme oxygenase-1, and NQO1. All these enzymes enhance the degradation of ROS. In addition, free Keap1 can prevent the degradation of IkB-α. (h) In general, genetic intervention and subsequent transcription have a positive effect of the Nrf2 pathway in the reduction of oxidative stress. Infection with COVID-19 causes oxidative stress, which also causes antioxidant benefits associated with Nrf2 []. Figure generated with Biorender (https://biorender.com/accessed on 6 September 2021).

Automatic matches of the figure's words to Homo sapiens gene names (unchecked): KEAP1, MAF, NQO1
Automatic matches of the figure's words to Mus musculus gene names (unchecked): Keap1, Maf, 106821731, Nqo1
